# PPP4C-PPP4R4 protein phosphatase 4 complex
Organism: Homo sapiens
Complex Portal accession: CPX-1845
Also called: PPP4C-PPP4R4 PP4 complex

PP2A-type phosphatase implicated in a variety of critical biological processes.

Gene Ontology: protein phosphatase 4 complex (GO:0030289); phosphoprotein phosphatase activity (GO:0004721)

Components:
- PPP4C (Serine/threonine-protein phosphatase 4 catalytic subunit, UniProt P60510)
- PPP4R4 (Serine/threonine-protein phosphatase 4 regulatory subunit 4, UniProt Q6NUP7)

EC: 3.1.3.16
Rhea reactions: RHEA:20629, RHEA:47004
Evidence: physical interaction evidence used in manual assertion (ECO:0000353); intact:EBI-2476118
References: PMID 18715871